# PADI2 (peptidyl arginine deiminase 2)

Organism: Homo sapiens
Source: CollecTRI2
Regulator class: candidate transcription cofactor
Content: signed links from curated resources and from text mining of abstracts (ExTRI2); counts in brackets are statements of an increase or a decrease

Activated targets (22):
- SERPINB2 (serpin family B member 2): ExTRI2; PMID 31039829
- EPO (erythropoietin): ExTRI2; PMID 28331341
- CASP3 (caspase 3): ExTRI2; PMID 32785008
- IL1B (interleukin 1 beta): ExTRI2 (2 up, 0 down); PMID 32785008
- RHOA (ras homolog family member A): ExTRI2; PMID 28549415
- CASP9 (caspase 9): ExTRI2; PMID 32785008
- BIRC3 (baculoviral IAP repeat containing 3): ExTRI2; PMID 27478411
- RUNX2 (RUNX family transcription factor 2): ExTRI2; PMID 37648716
- MIR221 (microRNA 221): ExTRI2; PMID 33573274
- IL6 (interleukin 6): ExTRI2 (3 up, 0 down); PMID 27400413, 32785008
- RAC1 (Rac family small GTPase 1): ExTRI2; PMID 28549415
- CASP2 (caspase 2): ExTRI2; PMID 32785008
- PTK2 (protein tyrosine kinase 2): ExTRI2; PMID 32785008
- TNF (tumor necrosis factor): ExTRI2 (2 up, 0 down); PMID 32785008
- CDC42 (cell division cycle 42): ExTRI2; PMID 28549415
- PXN (paxillin): ExTRI2; PMID 32785008
- SOX2 (SRY-box transcription factor 2): ExTRI2; PMID 33747724
- AKT1 (AKT serine/threonine kinase 1): ExTRI2; PMID 37326108
- CD79A (CD79a molecule): ExTRI2; PMID 38094295
- ACSL4 (acyl-CoA synthetase long chain family member 4): ExTRI2; PMID 27478411
- CXCR2 (C-X-C motif chemokine receptor 2): ExTRI2 (2 up, 0 down); PMID 28331341
- IGF2BP1 (insulin like growth factor 2 mRNA binding protein 1): ExTRI2; PMID 33747724

Repressed targets (5):
- ABCB1 (ATP binding cassette subfamily B member 1): ExTRI2; PMID 36172687
- ABCC1 (ATP binding cassette subfamily C member 1 (ABCC1 blood group)): ExTRI2; PMID 36172687
- CA9 (carbonic anhydrase 9): ExTRI2; PMID 27478411
- CDH1 (cadherin 1): ExTRI2; PMID 28549415
- MSN (moesin): ExTRI2 (0 up, 2 down); PMID 33573274

Targets with no sign in the literature, given a positive sign by the database's default rules (11):
- ENO1 (enolase 1): ExTRI2; PMID 30161253
- LRP1 (LDL receptor related protein 1): ExTRI2; PMID 23264627
- MAGEA12 (MAGE family member A12): ExTRI2; PMID 22911765
- RAB6B (RAB6B, member RAS oncogene family): ExTRI2; PMID 22984079
- TNFRSF1B (TNF receptor superfamily member 1B): ExTRI2; PMID 22984079
- FGB (fibrinogen beta chain): ExTRI2; PMID 21182780, 30161253, 27708970, 31730822
- PTN (pleiotrophin): ExTRI2; PMID 22911765
- MZB1 (marginal zone B and B1 cell specific protein): ExTRI2; PMID 38094295
- VIM (vimentin): ExTRI2; PMID 24850148
- KDR (kinase insert domain receptor): ExTRI2; PMID 27818200
- ADAMTS9 (ADAM metallopeptidase with thrombospondin type 1 motif 9): ExTRI2; PMID 22984079
